Caption: Biosynthetic pathway of chlorogenic acid in mulberry leaves.
Paper: Biosynthetic pathways and related genes regulation of bioactive ingredients in mulberry leaves. Na Lu, et al. Plant Signal Behav. 2023;18(1):2287881. PMC10761104, F7
Pathway figure: Biosynthetic pathways and related genes regulation of bioactive ingredients in mulberry leaves
